A KEGG ortholog group

This ortholog is dynein regulatory complex subunit 5.
KEGG ortholog K25450
Symbol: TCTE1, DRC5

Genes in model organisms:
* Homo sapiens (human): DRC5
* Drosophila melanogaster (fruit fly): 3R:<17627127..>17629012 CG14325
* Rattus norvegicus (rat): Drc5
